Methylmalonic Aciduria Due to Cobalamin-Related Disorders
Source: PathBank, through Pathway Commons. Organism: Homo sapiens.
Genes (20): ABAT, ACACA, ACADM, ACAT1, ACAT2, ACSS1, ACSS3, ALDH2, ALDH6A1, BCKDHA, BCKDHB, DBT, DLD, ECHS1, HIBCH, LDHAL6B, MCEE, MLYCD, PCCA, PCCB
Small molecules (35): (R)-methylmalonyl-CoA; (S)-methylmalonaldehydic acid; (S)-methylmalonyl-CoA; 2-hydroxybutyric acid; 2-oxobutanoic acid; 2-oxoglutaric acid; 3-hydroxypropanoyl-CoA; 3-hydroxypropionic acid; 3-oxopropanoic acid; ADP; ATP; Coenzyme A; L-glutamic acid; L-valine; Malonyl-CoA semialdehyde; NAD(+); NADH; acetoacetyl-CoA; acetyl-CoA; acryloyl-CoA; adenosine 5'-monophosphate; beta-alanine; carbon dioxide; dihydrogen; diphosphate(4-); hydrogencarbonate; malonyl-CoA; methylmalonic acid; pantetheine; phosphoric acid; propanoyl-AMP; propionic acid; propionyl-CoA; succinyl-CoA; water
The pairs below are inferred automatically from reactions and complexes. Any citations are for those, not for the pair itself.

Binary relations derived from the pathway's reactions:
- ABAT catalyses a step that precedes the step catalysed by ALDH2; ALDH6A1 [PMID 1527093, 6418146, 10947204, 11238307, 15304357].
- ACACA catalyses a step that precedes the step catalysed by MLYCD [PMID 10455107, 20952656].
- ACADM catalyses a step that precedes the step catalysed by ACSS1, ACSS3; ECHS1 [PMID 1047780, 2565344, 3035565, 3597357, 7558027, 7698750 and 19 more]; PCCA, PCCB [PMID 2565344, 3460076, 8188292].
- ACAT1 catalyses a step that precedes the step catalysed by ACACA [PMID 5725512, 17371050, 20952656]; ACAT2 [PMID 5725512, 15733928, 17371050]; ACSS1 [PMID 676035, 4326157, 11150295, 16788062, 17371050, 17762044 and 2 more]; ACSS3 [PMID 16788062, 17371050, 17762044, 20167786, 34289383]; ALDH2; ALDH6A1 [PMID 676035, 1527093, 6418146, 10947204, 17371050, 20167786 and 1 more]; BCKDHA, DBT [PMID 676035, 1429740, 2188967, 2365818, 2914958, 3718468 and 8 more]; BCKDHB [PMID 676035, 1429740, 2188967, 2365818, 2699399, 2914958 and 10 more]; DLD [PMID 676035, 1429740, 1542694, 2188967, 2365818, 2914958 and 19 more].
- ACAT2 catalyses a step that precedes the step catalysed by ACACA [PMID 15733928, 20952656]; ACAT1 [PMID 5725512, 15733928, 17371050]; ACSS1, ACSS3 [PMID 15733928]; ALDH2; ALDH6A1 [PMID 10947204, 15733928]; BCKDHA, BCKDHB, DBT, DLD [PMID 2365818, 3718468, 9621512, 15733928].
- ACSS1 catalyses a step that precedes the step catalysed by ACACA [PMID 20952656]; ACADM [PMID 2565344, 3035565, 7061426, 7150652, 7698750, 8276399 and 7 more]; ACAT1 [PMID 676035, 4326157, 11150295, 16788062, 17371050, 17762044 and 2 more]; ACAT2 [PMID 15733928]; ACSS3; PCCA, PCCB [PMID 3460076, 8188292, 11150295].
- ACSS3 catalyses a step that precedes the step catalysed by ACADM [PMID 7061426, 7150652, 8717435, 11768308, 16906315]; ACSS1, PCCA, PCCB.
- ALDH2 catalyses a step that precedes the step catalysed by ABAT [PMID 15304357].
- ALDH6A1 catalyses a step that precedes the step catalysed by ACACA [PMID 1527093, 10947204, 20952656]; ACADM [PMID 1527093, 2565344, 3035565, 7698750, 8276399, 10947204 and 3 more]; ACAT1 [PMID 676035, 1527093, 6418146, 10947204, 17371050]; ACAT2 [PMID 1527093, 15733928]; ACSS1, ACSS3; PCCA, PCCB [PMID 1527093, 3460076, 6765947, 8188292, 8434582, 10947204 and 2 more].
- Each of BCKDHA, BCKDHB, DBT catalyses a step that precedes the step catalysed by PCCA, PCCB [PMID 3718468, 8434582].
- DLD catalyses a step that precedes the step catalysed by ACAT1 [PMID 676035, 3174635, 9045657, 12372595, 16049940, 16436377 and 2 more]; ACAT2; PCCA, PCCB [PMID 3718468, 8434582].
- ECHS1 catalyses a step that precedes the step catalysed by ACADM [PMID 1047780, 2565344, 3035565, 7698750, 7923814, 8188708 and 15 more]; ALDH2 [PMID 12654921, 20195903, 20490924]; ALDH6A1 [PMID 1527093, 6418146, 8188708, 10947204, 11580916]; HIBCH [PMID 8824301, 13457352, 26251176].
- HIBCH catalyses a step that precedes the step catalysed by ACAT1 [PMID 3709573, 5725512, 8824301, 13457352, 17371050]; ACAT2 [PMID 8824301, 13457352, 15733928]; ALDH6A1 [PMID 1527093, 8824301, 10947204, 13457352]; BCKDHA, BCKDHB, DBT [PMID 2188967, 2365818, 3718468, 7918575, 8824301, 9621512 and 4 more]; DLD [PMID 2188967, 2365818, 3174635, 3718468, 7918575, 8076640 and 12 more]; ECHS1.
- LDHAL6B catalyses a step that precedes the step catalysed by BCKDHA, BCKDHB, DBT, DLD.
- MLYCD catalyses a step that precedes the step catalysed by ACACA.
- Each of PCCA, PCCB catalyses a step that precedes the step catalysed by MCEE [PMID 3460076, 6765947, 8188292, 8434582, 11481338, 13752080 and 2 more].
- Coenzyme A is consumed under control of ACAT1, ACAT2, ALDH6A1, BCKDHA, BCKDHB, DBT, DLD, HIBCH.
- 2-hydroxybutyric acid is consumed under control of LDHAL6B [PMID 10108, 21765].
- acetoacetyl-CoA is consumed under control of ACAT1, ACAT2.
- acetyl-CoA is consumed under control of ACACA, ACAT1, ACAT2.
- Each of water, (S)-methylmalonaldehydic acid is consumed under control of ALDH2, ALDH6A1.
- ATP is consumed under control of ACACA, PCCA, PCCB.
- (S)-methylmalonyl-CoA is consumed under control of MCEE [PMID 11481338, 13934211].
- acryloyl-CoA is consumed under control of ACADM, ECHS1.
- malonyl-CoA is consumed under control of MLYCD.
- propionyl-CoA is consumed under control of ACADM, ACSS1, ACSS3; PCCA, PCCB [PMID 6765947, 13752080, 16023992].
- NAD(+) is consumed under control of ALDH2, ALDH6A1, BCKDHA, BCKDHB, DBT, DLD.
- Each of adenosine 5'-monophosphate, pantetheine, propionic acid, propanoyl-AMP is consumed under control of ACSS1, ACSS3.
- beta-alanine is consumed under control of ABAT [PMID 15304357].
- hydrogencarbonate is consumed under control of ACACA [PMID 7732023, 9099716, 10677481, 16854592, 17223360, 18455495 and 6 more]; PCCA, PCCB [PMID 3460076, 8188292, 8434582].
- 3-oxopropanoic acid is consumed under control of ALDH6A1.
- 3-hydroxypropanoyl-CoA is consumed under control of ECHS1, HIBCH.
- 2-oxobutanoic acid is consumed under control of BCKDHA, BCKDHB, DBT, DLD, LDHAL6B.
- 2-oxoglutaric acid is consumed under control of ABAT.
- 3-hydroxypropionic acid is consumed under control of HIBCH.
- Malonyl-CoA semialdehyde is used to produce 3-hydroxypropanoyl-CoA, malonyl-CoA.
- Coenzyme A is used to produce 3-hydroxypropanoyl-CoA, NADH, acetyl-CoA, carbon dioxide, hydrogencarbonate, propionyl-CoA.
- 2-hydroxybutyric acid is used to produce 2-oxobutanoic acid.
- acetoacetyl-CoA is used to produce acetyl-CoA.
- acetyl-CoA is used to produce ADP, Coenzyme A, acetoacetyl-CoA, malonyl-CoA, phosphoric acid.
- water is used to produce NADH, methylmalonic acid, propionyl-CoA; hydrogencarbonate [PMID 7011879, 7574487, 7672338, 10677517, 10938543, 11101628 and 10 more].
- succinyl-CoA is used to produce (R)-methylmalonyl-CoA.
- Each of ATP, hydrogencarbonate is used to produce (S)-methylmalonyl-CoA, ADP, dihydrogen, malonyl-CoA, phosphoric acid.
- (R)-methylmalonyl-CoA is used to produce succinyl-CoA.
- (S)-methylmalonyl-CoA is used to produce (R)-methylmalonyl-CoA [PMID 11481338, 13934211].
- acryloyl-CoA is used to produce 3-hydroxypropanoyl-CoA, propionyl-CoA.
- malonyl-CoA is used to produce Malonyl-CoA semialdehyde, acetyl-CoA.
- propionyl-CoA is used to produce ADP, ATP, acryloyl-CoA, dihydrogen, pantetheine, propanoyl-AMP; (S)-methylmalonyl-CoA [PMID 6765947, 13752080, 16023992].
- NAD(+) is used to produce NADH, acetyl-CoA, carbon dioxide, hydrogencarbonate, methylmalonic acid, propionyl-CoA.
- adenosine 5'-monophosphate is used to produce ATP, pantetheine; propanoyl-AMP [PMID 1924964, 2009071, 2884217, 7341659, 10843999].
- L-valine is used to produce (S)-methylmalonaldehydic acid.
- pantetheine is used to produce adenosine 5'-monophosphate, propionyl-CoA.
- Each of beta-alanine, 2-oxoglutaric acid is used to produce 3-oxopropanoic acid, L-glutamic acid.
- 3-oxopropanoic acid is used to produce NADH, acetyl-CoA, carbon dioxide.
- 3-hydroxypropanoyl-CoA is used to produce 3-hydroxypropionic acid, Coenzyme A, Malonyl-CoA semialdehyde, acryloyl-CoA.
- (S)-methylmalonaldehydic acid is used to produce NADH, hydrogencarbonate, methylmalonic acid, propionyl-CoA.
- propionic acid is used to produce propanoyl-AMP.
- 2-oxobutanoic acid is used to produce 2-hydroxybutyric acid, NADH, propionyl-CoA.
- 3-hydroxypropionic acid is used to produce 3-hydroxypropanoyl-CoA.
- propanoyl-AMP is used to produce propionic acid, propionyl-CoA; adenosine 5'-monophosphate [PMID 1924964, 2009071, 2884217, 7341659, 10843999].
- ABAT controls production of 3-oxopropanoic acid, L-glutamic acid.
- ACACA controls production of ADP, malonyl-CoA, phosphoric acid.
- ACADM controls production of acryloyl-CoA, propionyl-CoA.
- Each of ACAT1, ACAT2 controls production of Coenzyme A, acetoacetyl-CoA, acetyl-CoA.
- ACSS1 controls production of pantetheine, propanoyl-AMP, propionic acid, propionyl-CoA; adenosine 5'-monophosphate [PMID 4326157, 11150295].
- ACSS3 controls production of adenosine 5'-monophosphate, pantetheine, propanoyl-AMP, propionic acid, propionyl-CoA.
- ALDH2 controls production of NADH, methylmalonic acid.
- ALDH6A1 controls production of NADH, acetyl-CoA, carbon dioxide; propionyl-CoA [PMID 1527093, 10947204]; hydrogencarbonate [PMID 10947204].
- Each of BCKDHA, BCKDHB, DBT, DLD controls production of NADH, propionyl-CoA.
- ECHS1 controls production of acryloyl-CoA [PMID 25125611]; 3-hydroxypropanoyl-CoA.
- HIBCH controls production of 3-hydroxypropanoyl-CoA, 3-hydroxypropionic acid, Coenzyme A.
- LDHAL6B controls production of 2-hydroxybutyric acid [PMID 10108, 21765]; 2-oxobutanoic acid.
- MCEE controls production of (R)-methylmalonyl-CoA [PMID 11481338, 13934211].
- MLYCD controls production of acetyl-CoA.
- Each of PCCA, PCCB controls production of (S)-methylmalonyl-CoA [PMID 6765947, 13752080, 16023992]; ADP, dihydrogen.
- Coenzyme A reacts with (S)-methylmalonaldehydic acid, 2-oxobutanoic acid, 3-hydroxypropionic acid, 3-oxopropanoic acid, NAD(+), acetoacetyl-CoA, water.
- acetyl-CoA reacts with ATP, hydrogencarbonate.
- water reacts with (S)-methylmalonaldehydic acid, NAD(+).
- ATP reacts with hydrogencarbonate, propionyl-CoA.
- propionyl-CoA reacts with adenosine 5'-monophosphate, diphosphate(4-), hydrogencarbonate.
- NAD(+) reacts with (S)-methylmalonaldehydic acid, 2-oxobutanoic acid, 3-oxopropanoic acid.
- adenosine 5'-monophosphate reacts with diphosphate(4-), propionic acid.
- pantetheine reacts with propanoyl-AMP.
- beta-alanine reacts with 2-oxoglutaric acid.
- Found in complexes with one another: BCKDHA, BCKDHB, DBT, DLD [PMID 3593587, 10745006, 14681455, 17329260].
- Found in complexes with one another: PCCA, PCCB [PMID 6765947, 14681455, 20725044, 29033250].